(2S)-3-(4-Hydroxyphenyl)-2-isocyanopropanoate
KEGG compound C21889
Also called: L-Tyrosine isonitrile

## Properties
  Formula: C10H9NO3
  Exact mass: 191.0582
  Mol weight: 191.18

## Reactions
  (2S)-3-(4-Hydroxyphenyl)-2-isocyanopropanoate + 2-Oxoglutarate + Oxygen <=> 4-[(E)-2-Isocyanoethenyl]phenol + Succinate + 2 CO2 + H2O (R12076, EC 1.14.20.10)
  (2S)-3-(4-Hydroxyphenyl)-2-isocyanopropanoate + 2-Oxoglutarate + Oxygen <=> (2E)-3-(4-Hydroxyphenyl)-2-isocyanoprop-2-enoate + Succinate + CO2 + H2O (R12081, EC 1.14.20.9)
  L-Tyrosine + D-Ribulose 5-phosphate <=> (2S)-3-(4-Hydroxyphenyl)-2-isocyanopropanoate + Hydroxyacetone + Formaldehyde + Orthophosphate + H2O (R12150, EC 4.1.99.24)

## Pathways
  Biosynthesis of various other secondary metabolites (map00997)
  Biosynthesis of secondary metabolites (map01110)

## Modules
  Paerucumarin biosynthesis, tyrosine => paerucumarin (M01068)

## Cross-references
  PDB-CCD: I3J[PDBj]
